Transcription factor: EVX1 (even-skipped homeobox 1)
Species: Homo sapiens
Database: TRRUST v2
Content: regulatory links found by sentence-based text mining and checked by hand

Repressed targets (1):
- GSC (goosecoid homeobox): PMID 22178155
